1-deoxy-D-xylulose 5-phosphate biosynthesis in Escherichia coli O6:H1 (strain CFT073 / ATCC 700928 / UPEC)

Class: Metabolic intermediate biosynthesis

Sub-pathway: 1-deoxy-D-xylulose 5-phosphate from D-glyceraldehyde 3-phosphate and pyruvate
Step 1 of 1: 1-deoxy-D-xylulose-5-phosphate synthase, gene dxs (c0531), UniProt Q8FKB9, EC 2.2.1.7
  D-glyceraldehyde 3-phosphate + pyruvate + H(+) = 1-deoxy-D-xylulose 5-phosphate + CO2 [RHEA:12605]
  Cofactors: Mg(2+), thiamine diphosphate
  Evidence for the pathway: by sequence model
